Activation of TLRs during heart failure
The Role of Toll-Like Receptor Signaling in the Progression of Heart Failure. Lili Yu, et al. Mediators Inflamm. 2018;2018:9874109. PMC5822798, F1

Activation of TLRs in heart cells by PAMPs and DAMPs during heart failure. Heart cells express a variety of TLRs, mainly, TLR2, TLR3, TLR4, and TLR9. DAMP and PAMP molecules, which include endotoxin, HSP60, HMGB1, ROS, TNC, lipoproteins, virus RNA, and mtDNA, are involved in HF. Lipoproteins have been reported to activate TLR2. Endotoxin, HSP60, HMGB1, ROS, and TNC have been demonstrated to activate TLR4. dsRNA can be recognized by TLR3. TLR9 can recognize mtDNA to induce immune responses. There are two pathways for TLR signaling, including the Myd88-dependent and Myd88-independent signaling pathways. TLR2 and TLR9 utilize the Myd88-dependent pathway. TLR3 uses the Myd88-independent pathway. TLR4 employs both Myd88 and TRIF as adaptor proteins. Note that TLR3 and TLR9 are predominately located within endosomes. In the Myd88-dependent signaling pathway, stimulation of TLR triggers association of My88, which in turn recruits the IRAK family, and subsequently, TRAF6 is also recruited to the receptor complex by associating with phosphorylated IRAKs. Ubiquitylation of TRAF6 induces the activation of TAK1, which phosphorylates both MAPK kinases and the IKK complex consisting of IKK-α, IKK-β, and IKK-γ. The IKK complex then phosphorylates IκB, which is then ubiquitylated and subsequently degraded. This result allows NF-κB to translocate to the nucleus and induce the expression of its target genes. TRIF play an essential role in the Myd88-independent pathway through TLR3 and TLR4. TRIF interacts with TRAF6, which activates TBK1 and IKK-ε for phosphorylation of the transcription factor IRFs. TRIF can also promote NF-κB activation. TRIF recruits TRAF6 and activates TAK1, which in turn activates the NF-κB and MAPK pathways. These signaling pathways result in the expression of cytokines. Inflammation induces cell injury and death, resulting in cardiac dysfunction and HF progression.

Automatic matches of the figure's words to Homo sapiens gene names (unchecked): HMGB1, TNC, MYD88, TLR9, TLR3, TRAF6, TBK1, IRF3, TLR2, TLR4
